1,6-dihydroxy-5-methylcyclohexa-2,4-dienecarboxylate:NAD+ oxidoreductase (decarboxylating)
KEGG reaction R05309

Equation
1,6-Dihydroxy-5-methylcyclohexa-2,4-dienecarboxylate + NAD+ <=> 2,3-Dihydroxytoluene + CO2 + NADH + H+

Compounds
- NAD+ (C00003, C21H28N7O14P2)
- NADH (C00004, C21H29N7O14P2)
- CO2 (C00011, CO2)
- H+ (C00080, H)
- 2,3-Dihydroxytoluene (C02923, C7H8O2)
- 1,6-Dihydroxy-5-methylcyclohexa-2,4-dienecarboxylate (C06720, C8H10O4)

Substrate-product pairs
- NAD+ / NADH (RC00001)
- 2,3-Dihydroxytoluene / 1,6-Dihydroxy-5-methylcyclohexa-2,4-dienecarboxylate (RC01326)

Pathways
- Xylene degradation (map00622)
- Metabolic pathways (map01100)
- Microbial metabolism in diverse environments (map01120)
- Degradation of aromatic compounds (map01220)

Modules
- Benzoate degradation, benzoate => catechol / methylbenzoate => methylcatechol (M00551)

Enzymes
- (EC 1.3.1.-)

Orthologs
- dihydroxycyclohexadiene carboxylate dehydrogenase (benD-xylL, K05783)
